(5Z,9E,12S,14Z)-8,11,12-trihydroxyicosa-5,9,14-trienoate (Homo sapiens): relations recorded in Recon X
The pairs below are inferred automatically from reactions and complexes. Any citations are for those, not for the pair itself.

(5Z,9E,12S,14Z)-8,11,12-trihydroxyicosa-5,9,14-trienoate is produced from (5Z,9E,14Z)-(8xi,11R,12S)-11,12-epoxy-8-hydroxyicosa-5,9,14-trienoate [PMID 3942774].
(5Z,9E,12S,14Z)-8,11,12-trihydroxyicosa-5,9,14-trienoate is used to produce (5Z,9E,14Z)-(8xi,11R,12S)-11,12-epoxy-8-hydroxyicosa-5,9,14-trienoate [PMID 3942774].